MNXR194416: reaction in the MetaNetX namespace

Reaction: oxidized [electron-transfer flavoprotein] (MNXM1090203) + valproyl-CoA (MNXM1364600) = reduced [electron-transfer flavoprotein] (MNXM1090204) + (2E)-2-propylpent-2-enoyl-CoA (MNXM1119495)
Not balanced or not checked.
Compounds:
- oxidized [electron-transfer flavoprotein] (MNXM1090203; rheaG:10685)
- valproyl-CoA (MNXM1364600; chebi:156457), C29H46N7O17P3S, charge -4, SMILES CCCC(CCC)C(=O)SCCNC(=O)CCNC(=O)[C@H](O)C(C)(C)COP(=O)([O-])OP(=O)([O-])OC[C@H]1O[C@@H](N2C=NC3=C2N=CN=C3N)[C@H](O)[C@@H]1OP(=O)([O-])[O-]
- reduced [electron-transfer flavoprotein] (MNXM1090204; rheaG:10686)
- (2E)-2-propylpent-2-enoyl-CoA (MNXM1119495; chebi:156458), C29H44N7O17P3S, charge -4, SMILES CC/C=C(\CCC)C(=O)SCCNC(=O)CCNC(=O)[C@H](O)C(C)(C)COP(=O)([O-])OP(=O)([O-])OC[C@H]1O[C@@H](N2C=NC3=C2N=CN=C3N)[C@H](O)[C@@H]1OP(=O)([O-])[O-]

The same reaction in each source database:
- Rhea 65344: valproyl-CoA + oxidized [electron-transfer flavoprotein] + H(+) = (2E)-2-propylpent-2-enoyl-CoA + reduced [electron-transfer flavoprotein]
